Pathway figure: Histone variants and their importance in diverse biological pathways
Paper: Linking the epigenetic ‘language’ of covalent histone modifications to cancer. S B Hake, et al. Br J Cancer. 2004 Feb 23;90(4):761-769. PMC2410168, Figure 4

Caption: Histone variants and their importance in diverse biological pathways. (A) Histone variants, such as H3.3, shown in , are integrated into nucleosomes by a yet not understood mechanism. New data suggest that an ATP-dependent chromatin remodelling complex related to SWI/SNF is involved in the replacement of histones with their variant counterparts (shown here is the exchange of H2A with the variant H2A.X (depicted in blue)). (B) Importance of the histone variant H2A.X (depicted in blue) in DNA damage repair. Upon DSB, serine 139 in H2A.X is phosphorylated by phosphatidylinositol 3-kinase, a mark that is recognised by a complex of DNA repair proteins (DRP) that restore the structure of the DNA. After successful DSB repair, serine 139 is dephosphorylated by a yet unknown phosphatase. (C) Deficiency of histone variant H2A.X (blue circle) has critical implications for genomic stability. As shown in , H2A.X is important in DNA damage repair and needs p53 to arrest the cell to allow DSB repair. Alternatively, if the DNA damage is severe, p53 activates the apoptosis pathway, preventing thereby mutations and/or chromosome translocations (left site). Loss of both H2A.X and p53 can lead to chromosomal rearrangements after DSB and result in cancer (right site).
